Curated chemical-gene interactions, Comparative Toxicogenomics Database
Organism: Bos taurus

The compound binds to protein:
- ALB (PMID 19622279)

Compound: poly-N-vinylcaprolactam (MeSH C086861)
